Tryptophan degradation

Source: MetaCrop pathway diagram (crop plants)
Compartment: cytosol

Processes:
1. L-tryptophan <=> CO2 + tryptamine
   catalysed by: aromatic-L-amino-acid decarboxylase (EC 4.1.1.28)
2. O2 + tryptamine + H2O <=> NH3 + H2O2 + indole-3-acetaldehyde
   catalysed by: diamine oxidase (EC 1.4.3.22)
3. O2 + H2O + indole-3-acetaldehyde <=> indole-3-acetate + H2O2
   catalysed by: indole-3-acetaldehyde oxidase (EC 1.2.3.7)
